MNXR201554: reaction in the MetaNetX namespace

Reaction: 2 Na(+) (MNXM27) [side 1] + selenocyanate (MNXM740526) [side 1] = 2 Na(+) (MNXM27) [side 2] + selenocyanate (MNXM740526) [side 2]
Mass and charge balanced. Transport between compartments.
Compounds:
- Na(+) (MNXM27; chebi:29101), Na, charge 1, SMILES [Na+]
- selenocyanate (MNXM740526; chebi:29445), CNSe, charge -1, SMILES N#C[Se-]

The same reaction in each source database:
- Rhea 71227: selenocyanate(out) + 2 Na(+)(out) = selenocyanate(in) + 2 Na(+)(in)
